# NrdR regulon

Organism: Blautia hansenii DSM 20583
Source: RegPrecise 3
Regulator type: Transcription factor
Regulation mode: repressor
Size: 3 genes in 2 operons
Method: comparative genomics reconstruction; positions are relative to the first gene's start codon

Regulated operons:
- ligA. Sites: ACACTATATGTAGTAT at -153 (score 5.6); ACACTATATATCGTTT at -123 (score 5); TTACTATATATAGAGG at -92 (score 4.8). Genes: ligA (BLAHAN_00802): NAD-dependent DNA ligase.
- nrdE-nrdF. Site: ATACAAGATATAGTAT at -41 (score 5.4). Genes: nrdE (BLAHAN_01704): Ribonucleotide reductase of class Ib (aerobic), alpha subunit (EC 1.17.4.1); nrdF (BLAHAN_01705): Ribonucleotide reductase of class Ib (aerobic), beta subunit (EC 1.17.4.1).

Biological process: Deoxyribonucleotide biosynthesis
Effector: Deoxyribonucleotides
Regulator family: NrdR
Regulator locus tag: BLAHAN_01632
Regulog: NrdR - Clostridia-3
